TC pathway and barrel formation in mice
How the Barrel Cortex Became a Working Model for Developmental Plasticity: A Historical Perspective. Reha S. Erzurumlu, et al. J Neurosci. 2020 Aug 19;40(34):6460-6473. PMC7486654, F4

Diagram of the TC pathway and barrel formation in mice. Waves of calcium signals in the embryonic thalamus, schematically illustrated by graded colors, are suggested to correspond to a somatotopic connectivity between the thalamus and barrel cortex, before sensory input is present. Without these waves, barrel cortex becomes hyperexcitable and does not develop columnar and barrel organization (). Developing TC axons are guided to cortex through multiple molecular guidance cues, some attractive and some repulsive (). Morphogens and signaling molecules set up areal specification of the neocortex into primary sensory, motor, and association cortex areas (; ; , ; ). In the developing barrel cortex, a patchwork of spontaneous activity corresponds to barrels at the time of their formation (). Layer- and projection-type-specific identity of neocortical neurons is determined by their time of differentiation and specific transcription factors (; ). Transcription factor RORα is cell-autonomously required in the thalamus for clustering of TC axons and dendritic maturation of layer 4 neurons in the barrel cortex (). Dendritic orientation of barrel cells is controlled by the BTBD3 transcription factor (), and BTBD3 appears to be controlled by the transcription factor Lhx2 (). So, transcription factors play multiple roles from cell specification to dendritic orientation in the barrel cortex.

Text mining of the figure suggests these Homo sapiens genes: BTBD3, SGCG, EPHA1, WASF1, DCC
